L-histidine biosynthesis in Bacillus anthracis (strain CDC 684 / NRRL 3495)

Class: Amino-acid biosynthesis

Sub-pathway: L-histidine from 5-phospho-alpha-D-ribose 1-diphosphate
Step 1 of 9: ATP phosphoribosyltransferase, gene hisG (BAMEG_3170), UniProt C3L9Q2, EC 2.4.2.17
  1-(5-phospho-beta-D-ribosyl)-ATP + diphosphate = 5-phospho-alpha-D-ribose 1-diphosphate + ATP [RHEA:18473]
  Location: Cytoplasm
  Function: Catalyzes the condensation of ATP and 5-phosphoribose 1-diphosphate to form N'-(5'-phosphoribosyl)-ATP (PR-ATP). Has a crucial role in the pathway because the rate of histidine biosynthesis seems to be controlled primarily by regulation of HisG enzymatic activity.
  Evidence for the pathway: by sequence model
Step 1 of 9: ATP phosphoribosyltransferase regulatory subunit, gene hisZ (BAMEG_3171), UniProt C3L9Q3
  Location: Cytoplasm
  Function: Required for the first step of histidine biosynthesis. May allow the feedback regulation of ATP phosphoribosyltransferase activity by histidine.
  Evidence for the pathway: by sequence model
Step 2 of 9: Phosphoribosyl-ATP pyrophosphatase, gene hisE (BAMEG_3163), UniProt C3L9P5, EC 3.6.1.31
  1-(5-phospho-beta-D-ribosyl)-ATP + H2O = 1-(5-phospho-beta-D-ribosyl)-5'-AMP + diphosphate + H(+) [RHEA:22828]
  Location: Cytoplasm
  Evidence for the pathway: by sequence model
Step 3 of 9: Phosphoribosyl-AMP cyclohydrolase, gene hisI (BAMEG_3164), UniProt C3L9P6, EC 3.5.4.19
  1-(5-phospho-beta-D-ribosyl)-5'-AMP + H2O = 1-(5-phospho-beta-D-ribosyl)-5-[(5-phospho-beta-D-ribosylamino)methylideneamino]imidazole-4-carboxamide [RHEA:20049]
  Cofactors: Mg(2+), Zn(2+)
  Location: Cytoplasm
  Evidence for the pathway: by sequence model
Step 4 of 9: 1-(5-phosphoribosyl)-5-[(5-phosphoribosylamino)methylideneamino] imidazole-4-carboxamide isomerase, gene hisA (BAMEG_3166), UniProt C3L9P8, EC 5.3.1.16
  1-(5-phospho-beta-D-ribosyl)-5-[(5-phospho-beta-D-ribosylamino)methylideneamino]imidazole-4-carboxamide = 5-[(5-phospho-1-deoxy-D-ribulos-1-ylimino)methylamino]-1-(5-phospho-beta-D-ribosyl)imidazole-4-carboxamide [RHEA:15469]
  Location: Cytoplasm
  Evidence for the pathway: by sequence model
Step 5 of 9: Imidazole glycerol phosphate synthase subunit HisF, gene hisF (BAMEG_3165), UniProt C3L9P7, EC 4.3.2.10
  5-[(5-phospho-1-deoxy-D-ribulos-1-ylimino)methylamino]-1-(5-phospho-beta-D-ribosyl)imidazole-4-carboxamide + L-glutamine = D-erythro-1-(imidazol-4-yl)glycerol 3-phosphate + 5-amino-1-(5-phospho-beta-D-ribosyl)imidazole-4-carboxamide + L-glutamate + H(+) [RHEA:24793]
  Location: Cytoplasm
  Function: IGPS catalyzes the conversion of PRFAR and glutamine to IGP, AICAR and glutamate. The HisF subunit catalyzes the cyclization activity that produces IGP and AICAR from PRFAR using the ammonia provided by the HisH subunit.
  Evidence for the pathway: by sequence model
Step 5 of 9: Imidazole glycerol phosphate synthase subunit HisH, gene hisH (BAMEG_3167), UniProt C3L9P9, EC 4.3.2.10, 3.5.1.2
  5-[(5-phospho-1-deoxy-D-ribulos-1-ylimino)methylamino]-1-(5-phospho-beta-D-ribosyl)imidazole-4-carboxamide + L-glutamine = D-erythro-1-(imidazol-4-yl)glycerol 3-phosphate + 5-amino-1-(5-phospho-beta-D-ribosyl)imidazole-4-carboxamide + L-glutamate + H(+) [RHEA:24793]
  L-glutamine + H2O = L-glutamate + NH4(+) [RHEA:15889]
  Location: Cytoplasm
  Function: IGPS catalyzes the conversion of PRFAR and glutamine to IGP, AICAR and glutamate. The HisH subunit catalyzes the hydrolysis of glutamine to glutamate and ammonia as part of the synthesis of IGP and AICAR. The resulting ammonia molecule is channeled to the active site of HisF.
  Evidence for the pathway: by sequence model
Step 6 of 9: Imidazoleglycerol-phosphate dehydratase, gene hisB (BAMEG_3168), UniProt C3L9Q0, EC 4.2.1.19
  D-erythro-1-(imidazol-4-yl)glycerol 3-phosphate = 3-(imidazol-4-yl)-2-oxopropyl phosphate + H2O [RHEA:11040]
  Location: Cytoplasm
  Evidence for the pathway: by sequence model
